Curated chemical-gene interactions, Comparative Toxicogenomics Database
Organism: Chlorocebus aethiops

The compound results in increased expression of mRNA:
- CYP24A1, CYP3A4 (PMID 15992766)

The compound results in increased activity of protein alternative form:
- VDR (PMID 15992766)

Compound: Calcitriol (MeSH D002117)
